Caption: TGFβ is first captured by TGFβ receptor II (in brown) and TGFβ receptor I or Alk5 (in green) then to form a complex that may activate Smad proteins (left branch) or the Smad independent pathway (right branch). Canonically, SARA (Smad anchor for receptor activation) recruits R-Smad, allowing for its phosphorylation, which causes a conformational change that leads to R-Smad dissociation. Phosphorylated R-Smad forms a complex with Smad4, which consequently activates Smad2/3 proteins. Alternatively, the TGFβ-RII/TGFβ-RI tetrameric complex binds ShcA, which recruits Grb, that in turn, binds Sos. This complex activates Ras, leading to ERK activation. Abnormal levels of ITSN1 may shift the balance between SARA/Smad and ShcA/Grb2/Sos pathways. Since ITSN and Grb compete for Sos, reduced levels of ITSN1 result in an increased Sos availability for Grb and may favor the ShcA/Grb2/Sos pathway.
Paper: Intersectin scaffold proteins and their role in cell signaling and endocytosis. Erika Herrero-Garcia, et al. Biochim Biophys Acta. ;1864(1):23-30. PMC5148706, F4
Pathway figure: Intersectin scaffold proteins and their role in cell signaling and endocytosis
